Pathway figure: Pectin oligosaccharides and MAPK/ERK signaling pathway
Paper: Pectin Oligosaccharides Ameliorate Colon Cancer by Regulating Oxidative Stress- and Inflammation-Activated Signaling Pathways. Haidong Tan, et al. Front Immunol. 2018;9:1504. PMC6036268, F4

Caption: Pectin oligosaccharides binds potential membrane receptors in mitogen-activated protein kinases/ERK signaling pathway. LysM RLK1, chitin elicitor-binding protein, and RX are potential receptors in the pathway.
